An enzyme

## Reaction
  dTDP-3-amino-3,6-dideoxy-alpha-D-galactopyranose + 2-oxoglutarate = dTDP-3-dehydro-6-deoxy-alpha-D-galactopyranose + L-glutamate

## Reactions in KEGG
  dTDP-3-amino-3,6-dideoxy-alpha-D-galactopyranose + 2-Oxoglutarate <=> dTDP-3-dehydro-6-deoxy-alpha-D-galactopyranose + L-Glutamate (R09824)

## Substrates
  dTDP-3-amino-3,6-dideoxy-alpha-D-galactopyranose; 2-oxoglutarate

## Products
  dTDP-3-dehydro-6-deoxy-alpha-D-galactopyranose; L-glutamate

## Pathways
  Polyketide sugar unit biosynthesis (map00523)
  O-Antigen nucleotide sugar biosynthesis (map00541)
  Metabolic pathways (map01100)
  Biosynthesis of secondary metabolites (map01110)

Name of this enzyme: dTDP-3-amino-3,6-dideoxy-alpha-D-galactopyranose transaminase
EC 2.6.1.90
Class: Transferases > Transferring nitrogenous groups > Transaminases
Systematic name: dTDP-3-amino-3,6-dideoxy-alpha-D-galactopyranose:2-oxoglutarate aminotransferase
Also called: dTDP-6-deoxy-D-xylohex-3-uloseaminase; FdtB; TDP-3-keto-6-deoxy-D-galactose-3-aminotransferase; RavAMT; TDP-3-keto-6-deoxy-D-galactose 3-aminotransferase; TDP-3-dehydro-6-deoxy-D-galactose 3-aminotransferase

## Comment
  A pyridoxal-phosphate protein. The enzyme is involved in the biosynthesis of dTDP-3-acetamido-3,6-dideoxy-alpha-D-galactose. The reaction occurs in the reverse direction.

## Orthologs
  dTDP-3-amino-3,6-dideoxy-alpha-D-galactopyranose transaminase (fdtB, K20680)

## History
  EC 2.6.1.90 created 2011

## References
  Pfoestl A et al. Biosynthesis of dTDP-3-acetamido-3,6-dideoxy-alpha-D-galactose in Aneurinibacillus thermoaerophilus L420-91T. J Biol Chem 278:26410-7 (2003) PMID:12740380
